Lncpint (MGI:MGI:2673128)
GO-CAM causal activity model. Organism: Mus musculus.

Annotated activities:
- Lncpint acts causally upstream of or within hair follicle development [PMID 25909911]
- Lncpint acts causally upstream of or within skeletal system development [PMID 25909911]
- Lncpint acts causally upstream of or within adult somatic muscle development [PMID 25909911]
- Lncpint acts causally upstream of or within multicellular organism growth [PMID 25909911]
- Lncpint acts causally upstream of or within skin development [PMID 25909911]
- Lncpint has no recorded molecular function [GO_REF:0000015]
- Lncpint acts causally upstream of or within adipose tissue development [PMID 25909911]
Other statements:
- Lncpint has no recorded location [GO_REF:0000015]